Crosstalk between host autophagy and viruses
When autophagy meets viruses: a double-edged sword with functions in defense and offense. Hee Jin Kim, et al. Semin Immunopathol. ;32(4):323-341. PMC3169181, F2

Crosstalk between host autophagy and viruses. a The autophagy pathway functions as an intrinsic antiviral defense mechanism by directly engulfing virions and/or viral components of HSV-1 or SIN for lysosomal degradation, an activity known as xenophagy. b Autophagy can participate in homeostatic regulation of innate immune signaling against VSV. The autophagic machinery transfers RNA replication intermediates of VSV from the cytosol to the endosomal compartment containing TLR7, promoting the production of type I IFNs in pDCs. However, the autophagy pathway and/or autophagy genes may suppress RLR signaling and the production of type I IFNs in MEFs and primary macrophages either by suppressing the activities of RIG-1 and IPS-1 in MEFs or by reducing the intracellular level of ROS associated with dysfunctional mitochondria in primary macrophages. c Autophagy also functions in antiviral adaptive immunity by facilitating the processing and presentation of viral antigens onto MHC molecules. Upon EBV or Influenza A virus infection, autophagosomes target antigens derived either from incoming virions or endogenously expressed viral proteins to MHC class II loading compartment (MIIC). Notably, nuclear membrane-derived, four-layered autophagosomes can target endogenous viral antigens for MHC class I presentation during HSV-1 infection. d On the flip side, some viruses subvert and, moreover, enhance the host autophagic machinery for replication and pathogenesis. Several herpesviruses have been shown to block induction, nucleation, or elongation of autophagic vesicles. Several RNA viruses such as poliovirus and CVB3, HIV-1, and HCV induce the formation of vesicles resembling autophagosomes to enhance viral replication or non-lytic egress. However, it is yet unclear whether these viruses lead to the accumulation of these autophagosome-like structures by blocking their fusion with lysosomes

Candidate Homo sapiens genes, from OCR of the figure and alias matching: ATG5, ATG12, ATG3, MTOR, CD4
Candidate Mus musculus genes, from OCR of the figure and alias matching: Tlr7, Atg5, Atg12, Atg3, ag, Mtor, Cd4
